Pathway figure: Thermal cycling protects SH-SY5Y cells against hydrogen peroxide and Beta-amyloid-induced cell injury through stress response mechanisms involving Akt pathway
Paper: Thermal cycling protects SH-SY5Y cells against hydrogen peroxide and β-amyloid-induced cell injury through stress response mechanisms involving Akt pathway. Wei-Ting Chen, et al. PLoS One. 2020;15(10):e0240022. PMC7529293, F10

Caption: The epidermal growth factor receptor (EGFR) in the cell membrane could be the upstream receptor sensing extracellular TC-HT stimulation and transmit the signal to activate the PI3K/Akt pathway, which induces Nrf2 and CREB activations. The transcription factors entering the nucleus further enhance the expressions of HO-1 and other prosurvival proteins which decrease the ROS level and inhibit the apoptosis signal.
